BioModels BIOMD0000000276: Shrestha2010_HypoCalcemia_PTHresponse

Organism: Homo sapiens
Publication: PMID 20406649
Annotated as: GO:0071107

This a model from the article:
A mathematical model of parathyroid hormone response to acute changes in plasma ionized calcium concentration in humans.
Shrestha RP, Hollot CV, Chipkin SR, Schmitt CP, Chait Y. Math Biosci.2010 Jul;226(1):46-57. 20406649,
Abstract:
A complex bio-mechanism, commonly referred to as calcium homeostasis, regulates plasma ionized calcium (Ca(2+)) concentration in the human body within a narrow range which is crucial for maintaining normal physiology and metabolism. Taking a step towards creating a complete mathematical model of calcium homeostasis, we focus on the short-term dynamics of calcium homeostasis and consider the response of the parathyroid glands to acute changes in plasma Ca(2+) concentration. We review available models, discuss their limitations, then present a two-pool, linear, time-varying model to describe the dynamics of this calcium homeostasis subsystem, the Ca-PTH axis. We propose that plasma PTH concentration and plasma Ca(2+) concentration bear an asymmetric reverse sigmoid relation. The parameters of our model are successfully estimated based on clinical data corresponding to three healthy subjects that have undergone induced hypocalcemic clamp tests. In the first validation of this kind, with parameters estimated separately for each subject we test the model's ability to predict the same subject's induced hypercalcemic clamp test responses. Our results demonstrate that a two-pool, linear, time-varying model with an asymmetric reverse sigmoid relation characterizes the short-term dynamics of the Ca-PTH axis.
The model corresponds to hypocalcemic clamp test explained in the paper and parameter values used in the model are that of "subject 1". In order to obtain the plots corresponding to "subject 2" and "subject 3" the following parameters to be changed: lambda_1, lambda_2, m1, m2, R, beta, x1_n, x2_n, x2_min, x2_max, Ca0, Ca1, t0 and alpha.
parameter Subject 1 Subject 2 Subject 3
lambda_1 0.0125 0.0122 0.0269
lambda_2 0.5595 0.4642 0.4935
m1 112.5200 150.0000 90.8570
m2 15.0000 15.0000 15.0000
R 1.2162 1.1627 1.1889
beta 10e+06 10e+06 10e+06
x1_n 490.7800 452.8200 298.8200
x2_n 6.6290 9.5894 5.4600
x2_min 0.6697 1.4813 0.8287
x2_max 14.0430 17.8710 15.1990
Ca0 1.2550 1.2369 1.2475
Ca1 0.1817 0.2211 0.1985
t0 575 577 575
alpha 0.0442 0.0488 0.0472

Compartments: PTG_pool (size 1) BTO:0000997; Plasma_pool (size 1) BTO:0000131

Species
- PTH_in_PTG [PTG_pool]: symbol x1; initial 0; UniProt P01270 PTH
- PTH_in_Plasma [Plasma_pool]: symbol x2; initial 0; UniProt P01270 PTH
- Ca_in_Plasma [Plasma_pool]: symbol Ca; initial 1.22; CHEBI:29108; KEGG C00076

Rules and equations
- lambda_Ca = (A - B) / (1 + (Ca / S)^m_Ca) + B
- m_Ca = m1 / (1 + exp((-beta) * (R - Ca))) + m2
- Ca = {Ca0 if time < t0; otherwise Ca0 - Ca1 * (1 - exp((-alpha) * (time - t0)))}
- d(x1)/dt = k - lambda_Ca * x1 - lambda_1 * x1
- d(x2)/dt = lambda_Ca * x1 - lambda_2 * x2
- S = Ca0_baseline * ((-(x1_n * B - lambda_2 * x2_n)) / (x1_n * A - lambda_2 * x2_n))^(1 / m_Ca)
- k = lambda_2 * x2_n + lambda_1 * x1_n
- A = lambda_1 * lambda_2 * x2_max / (k - lambda_2 * x2_max)
- B = lambda_1 * lambda_2 * x2_min / (k - lambda_2 * x2_min)

Parameters
m1 = 112.52; m2 = 15; beta = 1e+06; R = 1.2162; lambda_1 = 0.0125; lambda_2 = 0.5595; Ca0 = 1.255; Ca1 = 0.1817; t0 = 575; alpha = 0.0442; x1_n = 490.78; x2_n = 6.629
x2_min = 0.6697; x2_max = 14.043; Ca0_baseline = 1.255